Kinetic measurements of one enzymatic reaction
Malus domestica: catechol oxidase (EC 1.10.3.1), P43309. Source: Inhibition of apple polyphenol oxidase activity by procyanidins and polyphenol oxidation products (PMID 14709024).
  forward direction; rate law Sequential Bi Bi; pH 3.8, 20 °C; Km(O2) 0.00025 M, Ki(O2) 1e-05 M, concentration(Caffeoyl quinic acid) 0.0005 to 0.015 M, Km(Caffeoyl quinic acid) 0.00344 M, concentration(O2) 5e-05 to 0.00035 M

Reaction: O2 + 2 Caffeoyl quinic acid <-> 2 H2O + 2 Caffeoyl quinic acid o-quinone (SABIO-RK)